Organism: Homo sapiens
Modification: acetylation

Substrates and sites (the sources may list a subunit or partner of the modifying enzyme):
- H4C14: Lys9 [SIGNOR; PMID 20018852]; Lys17 [SIGNOR; PMID 16227571, 20018852]

Enzyme: MCRS1
Protein name: Microspherule protein 1